Carboxylic Acids
organism not stated, Comparative Toxicogenomics Database, MeSH D002264

Interactions in context:
- [ALDH1A1 protein results in increased oxidation of Aldehydes] which results in increased chemical synthesis of Carboxylic Acids (PMID 23295229)
